# Clidanac (JAN/INN)
KEGG drug D01330

## Properties
Formula: C16H19ClO2
Exact mass: 278.1074
Mol weight: 278.77

## Efficacy
Anti-inflammatory

## Class
Anti-inflammatory
DG01504  Nonsteroidal anti-inflammatory drug (NSAID)
DG01906  Anti-inflammatory drug, acetic acid derivatives

## Classification
Drug groups > Anti-inflammatory > DG01504  Nonsteroidal anti-inflammatory drug (NSAID) > DG01906  Anti-inflammatory drug, acetic acid derivatives

## Cross-references
CAS: 34148-01-1
PubChem: 7848393
LigandBox: D01330
NIKKAJI: J3.181J
